DBdep+A.ode (SBML model, repository matthiaskoenig/sbmlutils)

XPP model
This model was converted from XPP ode format to SBML using sbmlutils-0.1.5a6.
# This is a a morris-lecar system with IA and depression. # The interesting phase plane for # the "middle" branch is the v vs. ha. Note also that the v vs w phase plane # can have a quintic v nullcline.
#dv/dt = ( I - gca*minf(V)*(V-Vca)-gk*w*(V-VK)-GL*(v-vL))/c #dw/dt = (winf(V)-w)/(tauwleft +(tauwright - tauwleft)*Heav(v-0)) v=-50+50*heav(TA-mod(t,per)) dvf/dt = ( Ipost - gca*minf(Vf)*(Vf-Vca)-gk*wf*(Vf-VK)-ga*mainf(vf)*ha*(Vf-VK)-gl*(Vf-Vl)-ginh* s*(vf-Vsyn))/c1 dwf/dt = (wfinf(Vf)-wf)/tauw(Vf) dha/dt = (hainf(vf) - ha)/tauha(vf) d'=(1-d)*Heav(vtheta-v)/taua -d*Heav(v-vtheta)/taub s'=-s*(Heav(vtheta-v)/tauk + Heav(v-vtheta)*sdecayup) y'=1 tf'=0 period'=0
minf(v)=.5*(1+tanh((v-v1)/v2)) winf(v)=.5*(1+tanh((v-v3)/v4)) wfinf(v)=.5*(1+tanh((v-v5)/v4)) tauw(v)=tauwflo+(tauwfhi-tauwflo)*winf(v) hainf(v)=1/(1+exp((v-vha)/kha)) mainf(v)=1/(1+exp(-(v-vma)/kma)) #tauha(v)=tauhhi+(tauhlo-tauhhi)*hainf(v) tauha(v)=tauhhi+(tauhlo-tauhhi)*hainf(v) + (tauhmed-tauhhi)*(Heav(v-vha) - Heav(v-vma-k)) p ipost=45 v5=20 k=2 p ga=2 vma=-10 kma=0.5 p ginh=1.85 p vha=-15 kha=0.5 p tauhlo=465 tauhhi=10 tauhmed=1200 p tauwflo=15 tauwfhi=2 # p tauwleft=200 tauwright=100 p taua=400 taub=5 tauk=125 c1=2 p TA=5 p per=500 # flags
global 1 v-vtheta {s=d} global 1 v-vtheta {y=0} global 1 vf-0 {tf=y} global 1 v+24.99 {period=y}
# auxilary functions aux phase=tf/per aux v=v aux window=Heav(vf-vha) - Heav(vf-vma-k) #ma=mainf(V) v1=-1.2 v2=18 v3=0 v4=5 gk=8 gl=2 gca=4 vk=-84 vl=-60 vca=120 c=40 vsyn=-80 vtheta=-25 sdecayup=0
ha(0)=1
@ total=5000,dt=1,xlo=-60,xhi=60,ylo=-.125,yhi=.6, # xp=vf,yp=wf @ nmesh=200,maxstor=100000,bounds=10000 done
This file has been produced by sbmlutils.
Copyright © 2017 Matthias Koenig
Redistribution and use of any part of this model, with or without modification, are permitted provided that the following conditions are met:
Redistributions of this SBML file must retain the above copyright notice, this list of conditions and the following disclaimer.
Redistributions in a different form must reproduce the above copyright notice, this list of conditions and the following disclaimer in the documentation and/or other materials provided with the distribution.


Rules and equations
- d(vf)/dt = (ipost - gca * minf(vf, v1, v2) * (vf - vca) - gk * wf * (vf - vk) - ga * mainf(vf, kma, vma) * ha * (vf - vk) - gl * (vf - vl) - ginh * s * (vf - vsyn)) / c1
- d(wf)/dt = (wfinf(vf, v4, v5) - wf) / tauw(vf, tauwfhi, tauwflo, v3, v4)
- d(ha)/dt = (hainf(vf, kha, vha) - ha) / tauha(vf, k, kha, tauhhi, tauhlo, tauhmed, vha, vma)
- d(d)/dt = (1 - d) * heav(vtheta - v) / taua - d * heav(v - vtheta) / taub
- d(s)/dt = (-s) * (heav(vtheta - v) / tauk + heav(v - vtheta) * sdecayup)
- d(y)/dt = 1
- d(tf)/dt = 0
- d(period)/dt = 0
- v = -50 + 50 * heav(ta - mod(t, per))
- phase = tf / per
- window = heav(vf - vha) - heav(vf - vma - k)
- v1 = -1.2
- v2 = 18
- v3 = 0
- v4 = 5
- gk = 8
- gl = 2
- gca = 4
- vk = -84
- vl = -60
- vca = 120
- c = 40
- vsyn = -80
- vtheta = -25
- sdecayup = 0
- t = time

Functions
- max(x, y) = {x if x > y; otherwise y}
- min(x, y) = {x if x < y; otherwise y}
- heav(x) = {0 if x < 0; 0.5 if x = 0; 1 if x > 0; otherwise 0}
- mod(x, y) = {x - y * ceiling(x / y) if x < 0 xor y < 0; otherwise x - y * floor(x / y)}
- minf(v, v1, v2) = 0.5 * (1 + tanh((v - v1) / v2))
- winf(v, v3, v4) = 0.5 * (1 + tanh((v - v3) / v4))
- wfinf(v, v4, v5) = 0.5 * (1 + tanh((v - v5) / v4))
- tauw(v, tauwfhi, tauwflo, v3, v4) = tauwflo + (tauwfhi - tauwflo) * winf(v, v4, v3)
- hainf(v, kha, vha) = 1 / (1 + exp((v - vha) / kha))
- mainf(v, kma, vma) = 1 / (1 + exp((-(v - vma)) / kma))
- tauha(v, k, kha, tauhhi, tauhlo, tauhmed, vha, vma) = tauhhi + (tauhlo - tauhhi) * hainf(v, vha, kha) + (tauhmed - tauhhi) * (heav(v - vha) - heav(v - vma - k))

Parameters
ipost (ipost = 45) = 45; v5 (v5 = 20) = 20; k (k = 2) = 2; ga (ga = 2) = 2; vma (vma = -10) = -10; kma (kma = 0.5) = 0.5; ginh (ginh = 1.85) = 1.85; vha (vha = -15) = -15; kha (kha = 0.5) = 0.5; tauhlo (tauhlo = 465) = 465; tauhhi (tauhhi = 10) = 10; tauhmed (tauhmed = 1200) = 1200
tauwflo (tauwflo = 15) = 15; tauwfhi (tauwfhi = 2) = 2; taua (taua = 400) = 400; taub (taub = 5) = 5; tauk (tauk = 125) = 125; c1 (c1 = 2) = 2; ta (ta = 5) = 5; per (per = 500) = 500; ha (ha = 1) = 1; vf = 0; wf = 0; d = 0
s = 0; y = 0; tf = 0; period = 0

Events
- e0: when v - vtheta >= 0, set s = d
- e1: when v - vtheta >= 0, set y = 0
- e2: when vf - 0 >= 0, set tf = y
- e3: when v + 24.99 >= 0, set period = y